DTMP biosynthesis via salvage pathway in Burkholderia lata (strain ATCC 17760 / DSM 23089 / LMG 22485 / NCIMB 9086 / R18194 / 383)

Class: Pyrimidine metabolism

Sub-pathway: dTMP from thymine
Step 1 of 2: Thymidine phosphorylase, gene deoA (Bcep18194_C6660), UniProt Q39PA6, EC 2.4.2.4
  thymidine + phosphate = 2-deoxy-alpha-D-ribose 1-phosphate + thymine [RHEA:16037]
  Function: The enzymes which catalyze the reversible phosphorolysis of pyrimidine nucleosides are involved in the degradation of these compounds and in their utilization as carbon and energy sources, or in the rescue of pyrimidine bases for nucleotide synthesis.
  Evidence for the pathway: by sequence model
